blue dextran
Oryctolagus cuniculus, Comparative Toxicogenomics Database, MeSH C017080

Effects on cell and tissue processes:
- blue dextran results in decreased ATP-dependent activity, in Muscles, Sarcoplasmic Reticulum (PMID 6176243)
